Organism: Pediococcus pentosaceus ATCC 25745
Source: RegPrecise 3
Regulator type: Transcription factor
Regulation mode: repressor
Size: 3 genes in 1 operons
Method: comparative genomics reconstruction; positions are relative to the first gene's start codon

Regulated operons:
- malT-mapA-pgmB. Site: AAGTGCAAACGCTTGCACAA at -86 (score 6.1). Genes: malT (PEPE_0968): Predicted maltose/maltodextrin permease; mapA (PEPE_0967): Maltose phosphorylase (EC 2.4.1.8) / Trehalose phosphorylase (EC 2.4.1.64); pgmB (PEPE_0966): Beta-phosphoglucomutase (EC 5.4.2.6).

Regulon: MalR regulon
Biological process: Maltose utilization; Maltodextrin utilization
Effector: Maltose
Regulator family: LacI
Regulator locus tag: PEPE_0969
Regulog: MalR - Lactobacillaceae
